SNX complex (SNX2), oligomeric (Sorting nexin-2, SNX2, UniProt O60749)

Organism: Homo sapiens

Function:
Involved in several stages of intracellular trafficking. Interacts with membranes containing phosphatidylinositol 3-phosphate (PtdIns(3P)) or phosphatidylinositol 3,5-bisphosphate (PtdIns(3,5)P2) (PubMed:16179610). Acts in part as component of the retromer membrane-deforming SNX-BAR subcomplex (PubMed:17101778). The SNX-BAR retromer mediates retrograde transport of cargo proteins from endosomes to the trans-Golgi network (TGN) and is involved in endosome-to-plasma membrane transport for cargo protein recycling. The SNX-BAR subcomplex functions to deform the donor membrane into a tubular profile called endosome-to-TGN transport carrier (ETC) (Probable). Can sense membrane curvature and has in vitro vesicle-to-membrane remodeling activity (PubMed:23085988). Required for retrograde endosome-to-TGN transport of TGN38 (PubMed:20138391). Promotes KALRN- and RHOG-dependent but retromer-independent membrane remodeling such as lamellipodium formation; the function is dependent on GEF activity of KALRN (PubMed:20604901).